2,3,5,4'-tetrahydroxystilbene 2-O-glucopyranoside
Mus musculus, Comparative Toxicogenomics Database, MeSH C093026

2,3,5,4'-tetrahydroxystilbene 2-O-glucopyranoside results in increased expression of mRNA:
- Hmox1, Nqo1 (PMID 29064158)

2,3,5,4'-tetrahydroxystilbene 2-O-glucopyranoside results in increased expression of protein:
- Hmox1 (PMID 29064158)

Interactions in context:
- 2,3,5,4'-tetrahydroxystilbene 2-O-glucopyranoside inhibits the reaction [1-Methyl-4-phenyl-1,2,3,6-tetrahydropyridine results in increased expression of BAD protein] (PMID 23911879)
- 2,3,5,4'-tetrahydroxystilbene 2-O-glucopyranoside inhibits the reaction [1-Methyl-4-phenyl-1,2,3,6-tetrahydropyridine results in decreased expression of BCL2 protein] (PMID 23911879)
- 2,3,5,4'-tetrahydroxystilbene 2-O-glucopyranoside inhibits the reaction [1-Methyl-4-phenyl-1,2,3,6-tetrahydropyridine results in increased cleavage of and results in increased activity of CASP3 protein] (PMID 23911879)
- 2,3,5,4'-tetrahydroxystilbene 2-O-glucopyranoside inhibits the reaction [1-Methyl-4-phenyl-1,2,3,6-tetrahydropyridine results in increased cleavage of and results in increased activity of CASP9 protein] (PMID 23911879)
- 2,3,5,4'-tetrahydroxystilbene 2-O-glucopyranoside inhibits the reaction [Doxorubicin results in increased expression of COL1A1 mRNA] (PMID 29064158)
- 2,3,5,4'-tetrahydroxystilbene 2-O-glucopyranoside inhibits the reaction [Doxorubicin results in increased expression of COL4A1 mRNA] (PMID 29064158)
- 2,3,5,4'-tetrahydroxystilbene 2-O-glucopyranoside inhibits the reaction [Doxorubicin results in increased expression of COL4A1 protein] (PMID 29064158)
- 2,3,5,4'-tetrahydroxystilbene 2-O-glucopyranoside inhibits the reaction [Doxorubicin results in increased expression of COL4A2 mRNA] (PMID 29064158)
- 2,3,5,4'-tetrahydroxystilbene 2-O-glucopyranoside inhibits the reaction [Doxorubicin results in increased expression of FN1 mRNA] (PMID 29064158)
- 2,3,5,4'-tetrahydroxystilbene 2-O-glucopyranoside inhibits the reaction [Doxorubicin results in increased expression of FN1 protein] (PMID 29064158)
- 2,3,5,4'-tetrahydroxystilbene 2-O-glucopyranoside inhibits the reaction [1-Methyl-4-phenyl-1,2,3,6-tetrahydropyridine results in decreased phosphorylation of GSK3B protein] (PMID 23911879)
- KEAP1 protein promotes the reaction [2,3,5,4'-tetrahydroxystilbene 2-O-glucopyranoside results in increased expression of HMOX1 mRNA] (PMID 29064158)
- KEAP1 protein promotes the reaction [2,3,5,4'-tetrahydroxystilbene 2-O-glucopyranoside results in increased expression of HMOX1 protein] (PMID 29064158)
- NFE2L2 protein promotes the reaction [2,3,5,4'-tetrahydroxystilbene 2-O-glucopyranoside results in increased expression of HMOX1 mRNA] (PMID 29064158)
- NFE2L2 protein promotes the reaction [2,3,5,4'-tetrahydroxystilbene 2-O-glucopyranoside results in increased expression of HMOX1 protein] (PMID 29064158)
- KEAP1 protein promotes the reaction [2,3,5,4'-tetrahydroxystilbene 2-O-glucopyranoside results in increased expression of NQO1 mRNA] (PMID 29064158)
- 2,3,5,4'-tetrahydroxystilbene 2-O-glucopyranoside results in increased expression of and affects the localization of NFE2L2 protein (PMID 29064158)
- NFE2L2 protein promotes the reaction [2,3,5,4'-tetrahydroxystilbene 2-O-glucopyranoside results in increased expression of NQO1 mRNA] (PMID 29064158)
- 2,3,5,4'-tetrahydroxystilbene 2-O-glucopyranoside inhibits the reaction [Doxorubicin results in decreased expression of NPHS2 mRNA] (PMID 29064158)
- 2,3,5,4'-tetrahydroxystilbene 2-O-glucopyranoside inhibits the reaction [Doxorubicin results in decreased expression of NPHS2 protein] (PMID 29064158)
- 2,3,5,4'-tetrahydroxystilbene 2-O-glucopyranoside inhibits the reaction [1-Methyl-4-phenyl-1,2,3,6-tetrahydropyridine results in decreased expression of SLC6A3 protein] (PMID 23911879)

Effects on cell and tissue processes:
- 2,3,5,4'-tetrahydroxystilbene 2-O-glucopyranoside inhibits the reaction [Doxorubicin results in increased lipid oxidation], in Urine (PMID 29064158)
- 2,3,5,4'-tetrahydroxystilbene 2-O-glucopyranoside inhibits the reaction [Doxorubicin results in increased lipid oxidation], in Plasma (PMID 29064158)
- 2,3,5,4'-tetrahydroxystilbene 2-O-glucopyranoside inhibits the reaction [Doxorubicin results in increased lipid oxidation], in Kidney (PMID 29064158)
- 2,3,5,4'-tetrahydroxystilbene 2-O-glucopyranoside inhibits the reaction [[Doxorubicin results in increased lipid oxidation] which results in increased abundance of Malondialdehyde], in Urine (PMID 29064158)
- 2,3,5,4'-tetrahydroxystilbene 2-O-glucopyranoside inhibits the reaction [[Doxorubicin results in increased lipid oxidation] which results in increased abundance of Malondialdehyde], in Plasma (PMID 29064158)
- 2,3,5,4'-tetrahydroxystilbene 2-O-glucopyranoside inhibits the reaction [[Doxorubicin results in increased lipid oxidation] which results in increased abundance of Malondialdehyde], in Kidney (PMID 29064158)
- 2,3,5,4'-tetrahydroxystilbene 2-O-glucopyranoside inhibits the reaction [1-Methyl-4-phenyl-1,2,3,6-tetrahydropyridine affects negative regulation of phosphatidylinositol 3-kinase signaling], in Brain (PMID 23911879)
- 2,3,5,4'-tetrahydroxystilbene 2-O-glucopyranoside inhibits the reaction [1-Methyl-4-phenyl-1,2,3,6-tetrahydropyridine affects negative regulation of protein kinase B signaling], in Brain (PMID 23911879)
- 2,3,5,4'-tetrahydroxystilbene 2-O-glucopyranoside inhibits the reaction [1-Methyl-4-phenyl-1,2,3,6-tetrahydropyridine affects positive regulation of apoptotic process], in Brain (PMID 23911879)
- 2,3,5,4'-tetrahydroxystilbene 2-O-glucopyranoside inhibits the reaction [Doxorubicin results in increased positive regulation of cell death], in Mesangial Cells, Cell Line (PMID 29064158)
- KEAP1 protein promotes the reaction [2,3,5,4'-tetrahydroxystilbene 2-O-glucopyranoside inhibits the reaction [Doxorubicin results in increased positive regulation of cell death]], in Mesangial Cells, Cell Line (PMID 29064158)
- 2,3,5,4'-tetrahydroxystilbene 2-O-glucopyranoside inhibits the reaction [1-Methyl-4-phenyl-1,2,3,6-tetrahydropyridine affects positive regulation of neuron death], in Substantia Nigra, Neurons (PMID 23911879)
- 2,3,5,4'-tetrahydroxystilbene 2-O-glucopyranoside inhibits the reaction [Doxorubicin results in increased positive regulation of oxidoreductase activity], in Mesangial Cells, Cell Line (PMID 29064158)
- 2,3,5,4'-tetrahydroxystilbene 2-O-glucopyranoside inhibits the reaction [[Doxorubicin results in increased positive regulation of oxidoreductase activity] which results in increased oxidation of Sulfhydryl Compounds], in Mesangial Cells, Cell Line (PMID 29064158)
- 2,3,5,4'-tetrahydroxystilbene 2-O-glucopyranoside results in increased positive regulation of protein import into nucleus, in Mesangial Cells, Cell Line (PMID 29064158)
- 2,3,5,4'-tetrahydroxystilbene 2-O-glucopyranoside results in increased positive regulation of protein import into nucleus, in Kidney Glomerulus (PMID 29064158)
- [2,3,5,4'-tetrahydroxystilbene 2-O-glucopyranoside results in increased positive regulation of protein import into nucleus] which affects the localization of NFE2L2 protein, in Mesangial Cells, Cell Line (PMID 29064158)
- [2,3,5,4'-tetrahydroxystilbene 2-O-glucopyranoside results in increased positive regulation of protein import into nucleus] which affects the localization of NFE2L2 protein, in Kidney Glomerulus (PMID 29064158)
